A KEGG ortholog group

Pathways:
Two-component system (map02020)

Name of this ortholog: two-component system, OmpR family, heme sensor histidine kinase HssS
KEGG ortholog K29154
Symbol: hssS
EC: 2.7.13.3
